Sucrose + H2O <=> D-Fructose + D-Glucose
KEGG reaction R06087

[Equation]
Sucrose + H2O <=> D-Fructose + D-Glucose

[Compounds]
* H2O (C00001, H2O)
* D-Glucose (C00031, C6H12O6)
* D-Fructose (C00095, C6H12O6)

[Enzymes]
* alpha-glucosidase (EC 3.2.1.20)
* sucrose alpha-glucosidase (EC 3.2.1.48)

[Orthologs]
* alpha-glucosidase (malZ, K01187): Arabidopsis AT5G11720; E. coli malZ
* sucrase-isomaltase (SI, K01203): human SI
* maltase-glucoamylase (MGAM, K12047): human MGAM, MGAM2

[Comment]
* Same as: R00801
